glycerol 2-dehydrogenase (GCY1, UniProt P14065)

Organism: Saccharomyces cerevisiae S288C
EC: 1.1.1.156

Reactions catalysed
Dihydroxyacetone + NADPH + Hydrogen Ion => NADP + Glycerol

Function
Glycerol dehydrogenase involved in glycerol catabolism under microaerobic conditions. Has mRNA binding activity.